# (Kdo)1 (LRha)2
KEGG glycan G09754

[Properties]
- Mass: 530.5
- Composition: (Kdo)1 (LRha)2

[Cross-references]
- CCSD
- GlyTouCan: G31482PW
- JCGGDB: JCGG-STR014930
